L-arginine biosynthesis in Bacillus licheniformis (strain ATCC 14580 / DSM 13 / JCM 2505 / CCUG 7422 / NBRC 12200 / NCIMB 9375 / NCTC 10341 / NRRL NRS-1264 / Gibson 46)

Class: Amino-acid biosynthesis

Regulator: Arginine repressor, gene argR (BLi02596), UniProt O86130
  Location: Cytoplasm
  Function: Regulates arginine biosynthesis genes and activates arginine deiminase pathway genes.

Sub-pathway: L-arginine from L-ornithine and carbamoyl phosphate
Step 2 of 3: Argininosuccinate synthase, gene argG (BLi03084), UniProt Q65G67, EC 6.3.4.5
  L-citrulline + L-aspartate + ATP = 2-(N(omega)-L-arginino)succinate + AMP + diphosphate + H(+) [RHEA:10932]
  Location: Cytoplasm
  Evidence for the pathway: by sequence model
Step 3 of 3: Argininosuccinate lyase, gene argH (BLi03083), UniProt Q65G68, EC 4.3.2.1
  2-(N(omega)-L-arginino)succinate = fumarate + L-arginine [RHEA:24020]
  Location: Cytoplasm
  Evidence for the pathway: by sequence model

Sub-pathway: L-ornithine and N-acetyl-L-glutamate from L-glutamate and N(2)-acetyl-L-ornithine (cyclic)
Step 1 of 1: Arginine biosynthesis bifunctional protein ArgJ, gene argJ (BLi01207), UniProt Q65LE9, EC 2.3.1.35, 2.3.1.1
  N(2)-acetyl-L-ornithine + L-glutamate = N-acetyl-L-glutamate + L-ornithine [RHEA:15349]
  L-glutamate + acetyl-CoA = N-acetyl-L-glutamate + CoA + H(+) [RHEA:24292]
  Location: Cytoplasm
  Evidence for the pathway: by sequence model

Sub-pathway: N(2)-acetyl-L-ornithine from L-glutamate
Step 1 of 4: Arginine biosynthesis bifunctional protein ArgJ, gene argJ (BLi01207), UniProt Q65LE9, EC 2.3.1.35, 2.3.1.1
  N(2)-acetyl-L-ornithine + L-glutamate = N-acetyl-L-glutamate + L-ornithine [RHEA:15349]
  L-glutamate + acetyl-CoA = N-acetyl-L-glutamate + CoA + H(+) [RHEA:24292]
  Location: Cytoplasm
  Function: Catalyzes two activities which are involved in the cyclic version of arginine biosynthesis: the synthesis of N-acetylglutamate from glutamate and acetyl-CoA as the acetyl donor, and of ornithine by transacetylation between N(2)-acetylornithine and glutamate.
  Evidence for the pathway: by sequence model
Step 2 of 4: Acetylglutamate kinase, gene argB (BLi01208), UniProt Q65LE8, EC 2.7.2.8
  N-acetyl-L-glutamate + ATP = N-acetyl-L-glutamyl 5-phosphate + ADP [RHEA:14629]
  Location: Cytoplasm
  Evidence for the pathway: by sequence model
Step 3 of 4: N-acetyl-gamma-glutamyl-phosphate reductase, gene argC (BLi01206), UniProt Q65LF0, EC 1.2.1.38
  N-acetyl-L-glutamate 5-semialdehyde + phosphate + NADP(+) = N-acetyl-L-glutamyl 5-phosphate + NADPH + H(+) [RHEA:21588]
  Location: Cytoplasm
  Function: Catalyzes the NADPH-dependent reduction of N-acetyl-5-glutamyl phosphate to yield N-acetyl-L-glutamate 5-semialdehyde.
  Evidence for the pathway: by sequence model
